NUDT1
Organism: Homo sapiens
Identifier: P36639
Protein name: Oxidized purine nucleoside triphosphate hydrolase

Regulation collected from pathway and interaction resources:
1. CUL1+RBX1+SKP1 complex inhibits NUDT1 [SIGNOR; PMID 28947420]
2. SKP2 (S-phase kinase-associated protein 2) inhibits NUDT1 [SIGNOR; PMID 28947420]
3. E2F4 (Transcription factor E2F4) regulates transcription of NUDT1 [HTRIdb; PMID 17531812]
4. hsa-miR-145 targets the mRNA of NUDT1 [miRTarBase; PMID 21289483]
5. hsa-miR-4478 targets the mRNA of NUDT1 [miRTarBase; PMID 36130054]
6. Binding partners, no direction known: ACY1 [HINT, HuRI, InnateDB, IntAct; PMID 33961781, 25416956, 32296183]

Intercellular roles and location: ecm, extracellular, intracellular